citrate dehydrogenase (Isocitrate dehydrogenase [NADP], icd, UniProt Q02NB5)

Organism: Pseudomonas aeruginosa UCBPP-PA14
EC: 1.1.1.42
Copies in the complex: 2

Reactions catalysed:
D-threo-Isocitric acid + NADP => Carbon dioxide + NADPH + Oxoglutaric acid